Equation: N(6)-[(R)-lipoyl]-L-lysyl-[protein] + 4-methyl-2-oxopentanoate + H(+) = N(6)-[(R)-S(8)-3-methylbutanoyldihydrolipoyl]-L-lysyl-[protein] + CO2
Left side:
- N(6)-[(R)-lipoyl]-L-lysyl-[protein]: GENERIC:10474; reactive part N(6)-[(R)-lipoyl]-L-lysine residue (CHEBI:83099)
- 4-methyl-2-oxopentanoate: CHEBI:17865; formula C6H9O3, charge -1; SMILES CC(C)CC(=O)C(=O)[O-]
- H(+) [hydron]: CHEBI:15378; formula H, charge 1; SMILES [H+]
Right side:
- N(6)-[(R)-S(8)-3-methylbutanoyldihydrolipoyl]-L-lysyl-[protein]: GENERIC:20408; reactive part N(6)-[(R)-S(8)-3-methylbutanoyldihydrolipoyl]-L-lysine residue (CHEBI:233973)
- CO2 [carbon dioxide]: CHEBI:16526; formula CO2, charge 0; SMILES O=C=O
Reaction SMILES (left to right): *N[C@@H](CCCCNC(=O)CCCC[C@@H]1CCSS1)C(*)=O.CC(C)CC(=O)C(=O)[O-].[H+]>>*N[C@@H](CCCCNC(=O)CCCC[C@@H](S)CCSC(=O)CC(C)C)C(*)=O.O=C=O
Status: approved, chemically balanced.

Enzymes curated in Swiss-Prot (24 proteins, 13 organisms):
- Bos taurus (Bovine): BCKDHA (P11178; physiological direction left-to-right; experimental; PMID:447664, PMID:5656388); BCKDHB (P21839; physiological direction left-to-right; experimental; PMID:447664, PMID:5656388)
- Thermus thermophilus (strain ATCC 27634 / DSM 579 / HB8): TTHA0230 (Q5SLR3; physiological direction left-to-right; experimental; PMID:15033367); TTHA0229 (Q5SLR4; physiological direction left-to-right; experimental; PMID:15033367)
- Bacillus subtilis (strain 168): bfmBAA (P37940; physiological direction left-to-right; curator inference; PMID:4308861); bfmBAB (P37941; physiological direction left-to-right; curator inference; PMID:4308861)
- Homo sapiens (Human): BCKDHA (P12694; physiological direction left-to-right; by similarity); BCKDHB (P21953; physiological direction left-to-right; by similarity)
- Macaca fascicularis (Crab-eating macaque) (Cynomolgus monkey): BCKDHA (Q8HXY4; physiological direction left-to-right; by similarity)
- Mus musculus (Mouse): Bckdha (P50136; physiological direction left-to-right; by similarity); Bckdhb (Q6P3A8; physiological direction left-to-right; by similarity)
- Mycobacterium tuberculosis (strain ATCC 25618 / H37Rv): bkdB (P9WIS1; physiological direction left-to-right; by similarity); bkdA (P9WIS3; physiological direction left-to-right; by similarity)
- Mycobacterium tuberculosis (strain CDC 1551 / Oshkosh): bkdB (P9WIS0; physiological direction left-to-right; by similarity); bkdA (P9WIS2; physiological direction left-to-right; by similarity)
- Pan troglodytes (Chimpanzee): BCKDHA (A5A6H9; physiological direction left-to-right; by similarity)
- Pseudomonas aeruginosa (strain ATCC 15692 / DSM 22644 / CIP 104116 / JCM 14847 / LMG 12228 / 1C / PRS 101 / PAO1): bkdA2 (Q9I1M1; physiological direction left-to-right; by similarity); bkdA1 (Q9I1M2; physiological direction left-to-right; by similarity)
- Pseudomonas putida (Arthrobacter siderocapsulatus): bkdA1 (P09060; physiological direction left-to-right; by similarity); bkdA2 (P09061; physiological direction left-to-right; by similarity)
- Rattus norvegicus (Rat): Bckdha (P11960; physiological direction left-to-right; by similarity); Bckdhb (P35738; physiological direction left-to-right; by similarity)
- Thermus thermophilus (strain ATCC BAA-163 / DSM 7039 / HB27): TT_C1757 (Q72GU1; physiological direction left-to-right; by similarity); TT_C1756 (Q72GU2; physiological direction left-to-right; by similarity)

Literature: PMID:5689906, PMID:5656388, PMID:10966480, PMID:447664

Enzyme classification: EC 1.2.4.4, 3-methyl-2-oxobutanoate dehydrogenase (2-methylpropanoyl-transferring)
Gene Ontology function: GO:0003863 branched-chain 2-oxo acid dehydrogenase activity
Cross-references: MetaCyc KETOISOCAPROATE-RXN; KEGG R01702
Rhea entry RHEA:84639.
